MNXR161312: Phospholipid: diacylglycerol acyltransferase (16:1(9Z)/20:5(5Z,8Z,11Z,14Z,17Z)/18:2(9Z,12Z))

Reaction: 1,2-Diacyl-sn-glycerol(16:1(9Z)/20:5(5Z,8Z,11Z,14Z,17Z)) (MNXM1091529) + Phosphatidylcholine(18:2(9Z,12Z)/18:2(9Z,12Z)) (MNXM1093777) = 1-18:2(9Z,12Z)-2-lysophosphatidylcholine (MNXM1091653) + Triacylglycerol (16:1(9Z)/20:5(5Z,8Z,11Z,14Z,17Z)/18:2(9Z,12Z)) (MNXM1094207)
Not balanced or not checked.

The same reaction in each source database:
- BiGG PLDAGAT_HDE_EPA_LNA_PC_5_c (Phospholipid: diacylglycerol acyltransferase (16:1(9Z)/20:5(5Z,8Z,11Z,14Z,17Z)/18:2(9Z,12Z))): 1-18:2(9Z,12Z)-2-lysophosphatidylcholine + Triacylglycerol (16:1(9Z)/20:5(5Z,8Z,11Z,14Z,17Z)/18:2(9Z,12Z)) = 1,2-Diacyl-sn-glycerol(16:1(9Z)/20:5(5Z,8Z,11Z,14Z,17Z)) + Phosphatidylcholine(18:2(9Z,12Z)/18:2(9Z,12Z))
